A biochemical reaction

[Equation]
N-Acyl-D-amino acid + H2O <=> Carboxylate + D-Amino acid

[Compounds]
- H2O (C00001, H2O)
- Carboxylate (C00060, CO2R)
- D-Amino acid (C00405, C2H4NO2R)
- N-Acyl-D-amino acid (C06378)

[Substrate-product pairs]
- D-Amino acid / N-Acyl-D-amino acid (RC00064)
- Carboxylate / N-Acyl-D-amino acid (RC00328)

Name of this reaction: N-acyl-D-amino acid amidohydrolase
KEGG reaction R02192

[Enzymes]
- N-acyl-D-amino-acid deacylase (EC 3.5.1.81)

[Orthologs]
- N-acyl-D-amino-acid deacylase (K06015)

[Cross-references]
- RHEA: 18312
